# Panoramix-induced co-transcriptional silencing complex
Organism: Drosophila melanogaster
Complex Portal accession: CPX-8934
Also called: piwi-Panx-nxf2-p15 complex; Panx-nxf2-dependent TAP/p15 silencing complex; Silencing factor interacting nuclear export variant complex; PICTS-PPNP-SFiNX complex; PANDAS complex
Assembly: Heterodecamer

Directs piRNA-guided co-transcriptional gene silencing (TGS) of transposon insertions, anchoring Piwi‐(RNA‐induced silencing complex) to target RNAs through the Nxf2 LRR domain (IPR001611). Tethering of the complex to nascent RNA induces heterochromatin formation independent of Piwi and piRNAs

Properties: Ctp forms a homodimer, binding two TQT motifs via two symmetrical binding grooves and also facilitating the self-association of Panx. Complex dimerization is required for cotranscriptional silencing

Gene Ontology: transcription repressor complex (GO:0017053); piRNA-mediated retrotransposon silencing by heterochromatin formation (GO:0141006); single-stranded RNA binding (GO:0003727); nucleus (GO:0005634); heterochromatin formation (GO:0031507)

Components:
1. ctp (Dynein light chain 1, cytoplasmic, UniProt Q24117), 4 copies
2. Nxt1 (NTF2-related export protein, UniProt Q9V3H8), 2 copies
3. nxf2 (Nuclear RNA export factor 2, UniProt Q9VV73), 2 copies
4. Panx (Protein panoramix, UniProt Q9W2H9), 2 copies

PDB structures: 6IEW, 6MRK, 7K3K, 7K3J, 7K3L, 6OPF
Evidence: biological system reconstruction evidence based on inference from background scientific knowledge used in manual assertion (ECO:0005547)
References: PMID 34347367, PMID 33574069, PMID 33538693, PMID 31384064